Pathway figure: Networks of selected genes are associated with insulin action and diabetes
Paper: Acute Hyperinsulinemia during Hyperinsulinemic-Euglycemic Clamp Influences DNA Methylation and Gene Expression in Peripheral Blood Cells of Adult Men. Minjae Joo, et al. Diabetes Metab J. 2026 May;50(3). PMC13175707, F4
Candidate Homo sapiens genes, from OCR of the figure and alias matching: CRTAC1, NCAN, ADCY4, MTUS1, CLDN18, RFX1, GMNC, ESR1, XIST, PLEKHG4B, PTPRS, PRSS3, VBP1, CYP4F2, TNFSF14, AGXT, TNFSF4, TTC36, SLC15A1, IGF1, TMPRSS12, GAST, EPOR, GAPT, PLA2R1, TACR1, CYP2A6, CDX4, ECH1, IL17D, HNF4A, FUT2, FGF4, AVPR1B, SCG2, PTGIS, COL1A2, AHSG, NPTX1, SLC2A10, PTAFR, CCN1

Caption: Networks of selected genes are associated with insulin action and diabetes. (A) Protein-protein interaction (PPI) networks of methyl-differentially associated genes (DEGs) associated with promoter regions (methyl-DEGs-p) were constructed using STRING and Cytoscape. According to functional analysis using ingenuity pathway analysis (IPA) of the genes belonging to these networks, six genes were associated with ‘inflammatory response’ (beige), four genes were associated with ‘quantity of IGF1 in blood’ (ash gray), and three genes were associated with ‘concentration of D-glucose’ (light purple). (B) PPI networks of methylDEGs associated with gene body regions (methyl-DEGs-g) were constructed using STRING and Cytoscape. According to functional analysis performed using IPA on the PPI networks of methyl-DEGs-g, seven genes were associated with ‘diabetic nephropathy’ (beige), 12 genes were associated with ‘glucose metabolism disorder’ (light purple), and 13 genes were associated with ‘signal transduction’ (ash gray). (C) PPI networks were created using STRING and Cytoscape by integrating methyl-DEGs (n=119) and public-trait-DEGs (n=45). B3GALNT1, ESR1, PER1, PRKAR1B, and TNFSF4 (orange circle line) belonging to common-DEGs and FGF4 (deep blue circle line) with the largest number of connections among methyl-DEGs appeared. Genes connected to these genes are shown with red edges
